Wagner syndrome
KEGG disease H02073
Category: Nervous system disease

Wagner syndrome is a rare dominantly inherited vitreoretinopathy, characterized by an optically empty vitreous with avascular vitreous strands and veils. Wagner syndrome is caused by mutations in VCAN, encoding a chondroitin sulfate proteoglycan termed versican.

[Genes]
  VCAN (versican)

[Pathways]
  Cell adhesion molecule (CAM) interaction (hsa04514)

[Parent group]
  Vitreoretinal degeneration

[Classification]
  Human diseases in ICD-11 classification > 09 Diseases of the visual system > Disorders of the eyeball posterior segment > Disorders of the vitreous body > 9B80  Inherited vitreoretinal disorders

[Cross-references]
  ICD-11: 9B80
  MeSH: C536075
  OMIM: 143200

[References]
  Brezin AP et al. A new VCAN/versican splice acceptor site mutation in a French Wagner family associated with vascular and inflammatory ocular features. Mol Vis 17:1669-78 (2011)
  Miyamoto T et al. Identification of a novel splice site mutation of the CSPG2 gene in a Japanese family with Wagner syndrome. Invest Ophthalmol Vis Sci 46:2726-35 (2005) doi:10.1167/iovs.05-0057
